cephalosporin C
Homo sapiens, Comparative Toxicogenomics Database, MeSH C025163

Interactions in context:
- ABCC4 protein results in increased transport of cephalosporin C (PMID 17939016)
